# SAFB-VDR complex

Organism: Homo sapiens
Source: CORUM
Cell line: in vitro
Purification: gst pull down
Reference: PMID 16326836

Subunits (2):
- SAFB (scaffold attachment factor B): Scaffold attachment factor B1
- VDR (vitamin D receptor): Vitamin D3 receptor

Functions: nucleus
